adenylylsulfate kinase (Adenylyl-sulfate kinase, MET14, UniProt Q02196)

Organism: Saccharomyces cerevisiae S288C
EC: 2.7.1.25
Copies in the complex: 2

Reactions catalysed
Adenosine phosphosulfate + Adenosine triphosphate => Phosphoadenosine phosphosulfate + Adenosine diphosphate + Hydrogen Ion

Function
Catalyzes the synthesis of activated sulfate.